glycyrrhetinate biosynthesis

Organisms with evidence: Kalanchoe daigremontiana, Solanum lycopersicum, Bruguiera gymnorhiza, Rhizophora stylosa, Panax ginseng, Avena strigosa, Kandelia candel, Gentiana straminea, Medicago truncatula, Arabidopsis thaliana, Glycyrrhiza glabra, Catharanthus roseus, Glycyrrhiza uralensis
Source: MetaCyc

Reactions in order:
1. (3S)-2,3-epoxy-2,3-dihydrosqualene => β-amyrin (EC 5.4.99.39; RXN-7570)
   enzyme: β-amyrin synthase [Kalanchoe daigremontiana], encoded by TAS (E2IUA6), FRS (E2IUA8), GLS (E2IUA7)
   enzyme: β-amyrin synthase [Solanum lycopersicum], encoded by TTS1 (E7DN63), TTS2 (E7DN64)
   enzyme: β-amyrin synthase, gene not recorded
   enzyme: β-amyrin synthase [Bruguiera gymnorhiza], encoded by BgbAS (A8CDT2)
   enzyme: β-amyrin synthase [Rhizophora stylosa], encoded by RsM2 (A8C981), RsM1 (A8C980)
   enzyme: β-amyrin synthase [Panax ginseng], encoded by OSCPNY1 (O82140)
   enzyme: β-amyrin synthase [Avena strigosa], encoded by SAD1 (Q93WU1)
   enzyme: β-amyrin synthase [Kandelia candel], encoded by KcMS (Q05K37)
   enzyme: β-amyrin synthase [Gentiana straminea], encoded by AS1 (C1K2M2)
   enzyme: β-amyrin synthase [Medicago truncatula], encoded by bas1 (Q8GSL7)
   enzyme: beta-amyrin synthase [Arabidopsis thaliana], encoded by LUP1, LUP2
   enzyme: beta-amyrin synthase [Glycyrrhiza glabra], encoded by bAS1
   enzyme: beta-amyrin synthase [Catharanthus roseus], encoded by AS (I1Z9G0)
2. β-amyrin + a reduced [NADPH-hemoprotein reductase] + oxygen => 30-hydroxy-β-amyrin + an oxidized [NADPH-hemoprotein reductase] + H2O (EC 1.14.13; RXN-13489)
   enzyme: β-amyrin 30-monooxygenase [Glycyrrhiza uralensis], encoded by CYP72A154 (H1A988)
3. 30-hydroxy-β-amyrin + oxygen + a reduced [NADPH-hemoprotein reductase] => 11α,30-dihydroxy-β-amyrin + H2O + an oxidized [NADPH-hemoprotein reductase] (EC 1.14.14.-; RXN-12683)
   enzyme: 30-hydroxy-β-amyrin 11-hydroxylase [Glycyrrhiza uralensis], encoded by CYP88D6 (B5BSX1)
4. 11α,30-dihydroxy-β-amyrin + a reduced [NADPH-hemoprotein reductase] + oxygen => 30-hydroxy-11-oxo-β-amyrin + an oxidized [NADPH-hemoprotein reductase] + 2 H2O (EC 1.14.19.-; RXN-13491)
   enzyme: 11α-30-dihydroxy β-amyrin dehydrogenase [Glycyrrhiza uralensis], encoded by CYP72A154 (H1A988)
5. β-amyrin + oxygen + a reduced [NADPH-hemoprotein reductase] => 11α-hydroxy-β-amyrin + H2O + an oxidized [NADPH-hemoprotein reductase] (EC 1.14.13.134; RXN-12681)
   enzyme: β-amyrin monooxygenase [Glycyrrhiza uralensis], encoded by CYP88D6 (B5BSX1)
   follows step 1
6. 11α-hydroxy-β-amyrin + oxygen + a reduced [NADPH-hemoprotein reductase] => 11-oxo-β-amyrin + 2 H2O + an oxidized [NADPH-hemoprotein reductase] (EC 1.14.13.134; RXN-12682)
   enzyme: 11α-hydroxy-β-amyrin dehydrogenase [Glycyrrhiza uralensis], encoded by CYP88D6 (B5BSX1)
7. 11-oxo-β-amyrin + a reduced [NADPH-hemoprotein reductase] + oxygen => 30-hydroxy-11-oxo-β-amyrin + an oxidized [NADPH-hemoprotein reductase] + H2O (RXN-13492)
   enzyme: 11-oxo-β-amyrin 30-monooxygenase [Glycyrrhiza uralensis], encoded by CYP72A154 (H1A988)
8. 30-hydroxy-11-oxo-β-amyrin + a reduced [NADPH-hemoprotein reductase] + oxygen => glycyrrhetaldehyde + an oxidized [NADPH-hemoprotein reductase] + 2 H2O (RXN-13493)
   enzyme: 30-hydroxy-11-oxo-β-amyrin dehydrogenase [Glycyrrhiza uralensis], encoded by CYP72A154 (H1A988)
   follows step 4
9. glycyrrhetaldehyde + a reduced [NADPH-hemoprotein reductase] + oxygen => glycyrrhetinate + an oxidized [NADPH-hemoprotein reductase] + H2O + H+ (RXN-13494)
   enzyme: glycyrrhetaldehyde 30-monooxygenase [Glycyrrhiza uralensis], encoded by CYP72A154 (H1A988)
10. 30-hydroxy-β-amyrin + oxygen + a reduced [NADPH-hemoprotein reductase] => 30-oxo-β-amyrin + 2 H2O + an oxidized [NADPH-hemoprotein reductase] (RXN-19712)
   enzyme: 11-oxo-beta-amyrin 30-oxidase [Medicago truncatula], encoded by CYP72A63 (H1A981)
   follows step 2
11. 30-oxo-β-amyrin + oxygen + a reduced [NADPH-hemoprotein reductase] => 11-deoxoglycyrrhetinate + H2O + an oxidized [NADPH-hemoprotein reductase] (RXN-19713)
   enzyme: 11-oxo-beta-amyrin 30-oxidase [Medicago truncatula], encoded by CYP72A63 (H1A981)
12. 11-deoxoglycyrrhetinate => glycyrrhetinate (RXN-13496)
   no enzyme is linked to this step in the database

Genes (20): TAS, TTS1, BgbAS, RsM2, OSCPNY1, FRS, SAD1, KcMS, GLS, AS1, bas1, TTS2, RsM1, LUP1, LUP2, bAS1, AS, CYP72A154, CYP88D6, CYP72A63

Identifier: PWY-7066
Pathway class: Triterpenoid Biosynthesis
Linked pathways: β-amyrin -> soybean saponin I biosynthesis
Expected taxonomic range: Fabales
Expected taxonomic range: Fabales
